Recent progress of peptide regulators for the Wnt/Beta-catenin signaling pathway
The recent progress of peptide regulators for the Wnt/β-catenin signaling pathway. Nan Zhang, et al. Front Med (Lausanne). 2023;10:1164656. PMC10311566, F1

TPpeptide regulators for the Wnt/β-catenin signaling pathway.

Automatic matches of the figure's words to Homo sapiens gene names (unchecked): LRP5, LRP6, LGR4, LGR5, LGR6, PTH, APC, CTNNB1, GRP, SMAD3, SMAD4
